Transport systems of one family in the Transporter Classification Database (β-Barrel Porins).

AvrE (DspE) of 1838 aas and a beta (β) structure after secretion from the bacteriial cytoplasm via a type III protein secretion system (TC# 3.A.6) into the host cell and insertion into the plasma membrane of the plant cell where it transports metabolites, water and small molecules such as fluorescene dyes (Nomura et al. 2023). DspE in Xenopus oocytes resulted in inward and outward currents, permeability to water and osmolarity-dependent oocyte swelling and bursting. Liposome reconstitution confirmed that the DspE channel alone is sufficient to allow the passage of small molecules such as fluorescein dye. Targeted screening of chemical blockers based on the predicted pore size (15-20 Å) of the DspE channel identified polyamidoamine dendrimers as inhibitors of the DspE/AvrE channels. Notably, polyamidoamines broadly inhibit AvrE and DspE virulence activities in Xenopus oocytes and during E. amylovora and P. syringae infections.
Example: AvrE of Erwinia amylovora
Protein: WP_248401767.1 - AvrE-family type 3 secretion system effector - Erwinia amylovora

AvrE of 1795 aas with a beta (β) structure; it inserts into the plant cell membrane after secretion from the bacterium via the type III secretion system (TC# 3.A.6) to form pores (Nomura et al. 2023).
Example: AvrE of Pseudomonas syringae
Protein: avrE (Q7BM43) - Type III effector AvrE - Pseudomonas syringae pv. tomato (strain ATCC BAA-871 / DC3000)

AvrE-family type 3 secretion system effector of 1625 aas.
Example: AvrE homolog of Dickeya chrysanthemi (Pectobacterium chrysanthemi)
Protein: WP_226051420.1 - AvrE-family type 3 secretion system effector - Dickeya chrysanthemi

AvrE-family type 3 secretion system effector of 1839 aa
Example: AvrE of Mixta calida
Protein: QNU44018.1 - AvrE-family type 3 secretion system effector - Mixta calida

DspE-family type 3 secretion system effector of 1829 aas.
Example: DspE of Pantoea agglomerans pv. gypsophilae (Erwinia herbicola)
Protein: Q9KH44 - DspE - Pantoea agglomerans pv. gypsophilae (Erwinia herbicola)

AvrE-family type 3 secretion system effector of 1829 aa
Example: AvrE homolog of Brenneria goodwinii
Protein: WP_183092041.1 - AvrE-family type 3 secretion system effector - Brenneria goodwinii - 1 TMS

Type III effector protein AvrE1 of 1437 aa
Example: AvrE of Pseudomonas orientalis
Protein: AZE87434.1 - Type III effector protein AvrE1 - Pseudomonas orientalis

AvrE-family type 3 secretion system effector of 1889 aa
Example: AvrE homolog of Pseudomonas quasicaspiana
Protein: WP_231666935.1 - AvrE-family type 3 secretion system effector - Pseudomonas quasicaspiana

Averulence protein, DspE of 1614 aas.
Example: Pectobacterium atrosepticum (strain SCRI 1043 / ATCC BAA-672) (Erwinia carotovora subsp. atroseptica) [DspE (DspA) of Pectobacterium atrosepticum (Erwinia carotovora subsp. atroseptica)]
Protein: I1SBC9 - Avirulence protein - Pectobacterium atrosepticum (strain SCRI 1043 / ATCC BAA-672) (Erwinia carotovora subsp. atroseptica)

This is The AvrE/DspE Porin (A/D-P) Family (TC 1.B.100).